Reaction: Mo-molybdopterin + a reduced two electron carrier + L-cysteine = L-alanine + thio-Mo-molybdopterin + Acceptor + H2O
Not balanced or not checked.

The same reaction in each source database:
- MetaCyc: MoO2-molybdopterin cofactor + L-cysteine + a reduced two electron carrier => Mo(O)(S)-molybdopterin cofactor + L-alanine + H2O + an oxidized electron carrier
- ModelSEED: L-Cysteine + Molybdoenzyme molybdenum cofactor + Donor-H2 = H2O + L-Alanine + Acceptor + MoOS(OH)Dtpp-mP

Names: molybdenum cofactor sulfurtransferase
EC numbers: 2.8.1.9 (molybdenum cofactor sulfurtransferase)
Source identifiers: MetaCyc RXN-21548, ModelSEED rxn48568
MetaNetX MNXR191723
